Regulon: LysX regulon
Organism: Desulfovibrio vulgaris Hildenborough
Source: RegPrecise 3
Regulator type: Transcription factor
Size: 4 genes in 3 operons
Method: comparative genomics reconstruction; positions are relative to the first gene's start codon
Biological process: Lysine biosynthesis
Regulator family: TrmB
Regulator locus tag: DVU2567
Regulog: LysX - Desulfovibrionales

Regulated operons:
Operon lysX-lysA-2
  Site: GTGGTACTAATCAGTACCAC at -278 (score 6.5)
  lysX (DVU2567): Transcriptional regulator, TrmB family
  lysA-2 (DVU2566): Diaminopimelate decarboxylase (EC 4.1.1.20)
Operon DVU1170
  Site: GTAGTACTACAAAGAACCAC at -491 (score 5.8)
  DVU1170: hypothetical protein
Operon mviN-1
  Site: GTGGTTCTTTGTAGTACTAC at -134 (score 5.8)
  mviN-1 (DVU1173): integral membrane protein MviN
